Pathway: coenzyme A biosynthesis
Organism: Mycobacterium bovis (strain BCG / Tokyo 172 / ATCC 35737 / TMC 1019)

Class: Cofactor biosynthesis

Sub-pathway: CoA from (R)-pantothenate
Step 1 of 5: Pantothenate kinase, gene coaA (JTY_1125), UniProt C1AM86, EC 2.7.1.33
  (R)-pantothenate + ATP = (R)-4'-phosphopantothenate + ADP + H(+) [RHEA:16373]
  Location: Cytoplasm
  Evidence for the pathway: by sequence model
Step 1 of 5: Type III pantothenate kinase, gene coaX (JTY_3665), UniProt C1AI58, EC 2.7.1.33
  (R)-pantothenate + ATP = (R)-4'-phosphopantothenate + ADP + H(+) [RHEA:16373]
  Cofactors: NH4(+), K(+)
  Location: Cytoplasm
  Evidence for the pathway: by sequence model
Step 4 of 5: Phosphopantetheine adenylyltransferase, gene coaD (JTY_2981), UniProt C1AG80, EC 2.7.7.3
  (R)-4'-phosphopantetheine + ATP + H(+) = 3'-dephospho-CoA + diphosphate [RHEA:19801]
  Cofactors: Mg(2+)
  Location: Cytoplasm
  Function: Reversibly transfers an adenylyl group from ATP to 4'-phosphopantetheine, yielding dephospho-CoA (dPCoA) and pyrophosphate.
  Evidence for the pathway: by sequence model
